STX10: pathway-derived functional interactions
Reactome functional interaction network. Organism: Homo sapiens.

- STX10 is functionally linked, without direction, to [same complex, shared input] GCC2, IGF2R, M6PR, NAPA, NSF, RAB9A, RABEPK, VAMP3, VPS51, VPS52, VPS53, VPS54.
- STX10 is functionally linked, without direction, to [same complex] STX16, VTI1A.